Reaction: D-Tagatose <-> D-Sorbose (SABIO-RK)

Thermotoga maritima: Acting on carbohydrates and derivatives (EC 5.1.3), iolO (Q9WYP7). Source: TM0416, a Hyperthermophilic Promiscuous Nonphosphorylated Sugar Isomerase, Catalyzes Various C5 and C6 Epimerization Reactions (PMID 28258150).
  - D-Tagatose => D-Sorbose; cofactor Mn2+
  - D-Sorbose => D-Tagatose; cofactor Mn2+